Relations of Homo sapiens CNOT11 in Comparative Toxicogenomics Database, through Pathway Commons
Gene-to-gene relations here were derived automatically, often by joining two papers through a shared chemical. They need not mean that one gene acts on the other.

CNOT11 has its expression controlled by INS [PMID 28628672].
CNOT11 is affected by (-)-epigallocatechin 3-gallate [PMID 22079256]; 2,4,6-tribromophenol [PMID 31675489]; 2,4-dibromophenyl 2,4,6-tribromophenyl ether [PMID 31675489]; 3,3',5,5'-tetrabromobisphenol A [PMID 31675489]; 3-isobutyl-1-methyl-7H-xanthine [PMID 28628672]; 4,4'-sulfonyldiphenol [PMID 28628672]; aristolochic acid A [PMID 33212167]; benzo[a]pyrene [PMID 27901495]; bisphenol A [PMID 33376534]; copper(II) sulfate [PMID 19549813]; decabromodiphenyl ether [PMID 31675489]; dexamethasone [PMID 28628672]; doxorubicin [PMID 29803840]; indometacin [PMID 28628672]; ivermectin [PMID 32959892]; paracetamol [PMID 21420995]; potassium chromate [PMID 22079256]; sodium arsenite [PMID 29319823]; sunitinib [PMID 31533062]; valproic acid [PMID 23179753].